XMP biosynthesis via salvage pathway in Vibrio campbellii (strain ATCC BAA-1116)

Class: Purine metabolism

Sub-pathway: XMP from xanthine
Step 1 of 1: Xanthine-guanine phosphoribosyltransferase, gene gpt (VIBHAR_01159), UniProt A7MWU9, EC 2.4.2.-, 2.4.2.22
  guanine + 5-phospho-alpha-D-ribose 1-diphosphate => GMP + diphosphate [RHEA:25424]
  xanthine + 5-phospho-alpha-D-ribose 1-diphosphate => XMP + diphosphate [RHEA:10800]
  hypoxanthine + 5-phospho-alpha-D-ribose 1-diphosphate => IMP + diphosphate [RHEA:17973]
  Cofactors: Mg(2+)
  Location: Cell inner membrane; Peripheral membrane protein
  Evidence for the pathway: by sequence model
